Caption: Targeted metabolomicss was carried out at Cornell university. All metabolites statistically significantly different with a p-value less than .01 were used to create a network in STITCH Version 4 with a medium stringency of .40 and no additional proteins. All unconnected metabolites were discarded. The network was plotted in Cystoscape using Neighborhood Connectivity map. Node color = absolute value of the difference between the fold change of 0 vs 24 h with estrogen and without estrogen (i.e. if a metabolite increased 2.5-fold with estrogen from 0 to 24 hours, and 1.5 without, Absolute Fold Change would equal to 1, darker is equivalent to a higher change); node size is equivalent to “degree” (the number of connected metabolites).
Paper: Metabolomic Network Analysis of Estrogen-stimulated MCF-7 Cells – a Comparison of Over-Representation Analysis, Quantitative Enrichment Analysis and Pathway Analysis versus Metabolite Network Analysis. Alexandra Maertens, et al. Arch Toxicol. ;91(1):217-230. PMC5047848, F4
Pathway figure: Metabolomic Network Analysis of Estrogen-stimulated MCF-7 Cells – a Comparison of Over-Representation Analysis, Quantitative Enrichment Analysis and Pathway Analysis versus Metabolite Network Analysis
